Organism: Mus musculus
Source: CORUM
Cell line: forebrain
Purification: affinity chromatography technologies; anti bait coimmunoprecipitation
Reference: PMID 9349560

Subunits (3):
- Grin2b (glutamate receptor, ionotropic, NMDA2B (epsilon 2)): Glutamate receptor ionotropic, NMDA 2B
- Grin1 (glutamate receptor, ionotropic, NMDA1 (zeta 1)): Glutamate receptor ionotropic, NMDA 1
- Grin2a (glutamate receptor, ionotropic, NMDA2A (epsilon 1)): Glutamate receptor ionotropic, NMDA 2A

Complex: Glutamate receptor complex (GRIN1, GRIN2A, GRIN2B), ionotropic, NMDA-type
Synonyms: NMDA receptor complex NR1-NR2A-NR2B, NR1-NR2A-NR2B heterotrimeric glutamate receptor complex
Functions: extracellular-glutamate-gated ion channel activity; NMDA glutamate receptor activity; regulation of synaptic plasticity; glutamate-gated calcium ion channel activity
